Candidate Homo sapiens genes, from OCR of the figure and alias matching: CDK4, CCND1, NLRC3, MTOR, MMP2, MMP9, BAX

Caption: Proposed diagrams of DHM-induced G0/G1 phase arrest and apoptosis through phosphoinositide 3-kinase (PI3K)/nucleotide-oligomerization domain-like receptor subfamily C3 (NLRC3) signaling pathway inhibition in colorectal cancer cells.
Paper: Biological Activity, Hepatotoxicity, and Structure-Activity Relationship of Kavalactones and Flavokavins, the Two Main Bioactive Components in Kava (Piper methysticum). Yingli Wang, et al. Evid Based Complement Alternat Med. 2021;2021:6851798. PMC8405297, F6
Pathway figure: Biological Activity, Hepatotoxicity, and Structure-Activity Relationship of Kavalactones and Flavokavins, the Two Main Bioactive Components in Kava (Piper methysticum)
